An enzyme

## Reaction
  (1) 3-(2,3-dihydroxyphenyl)propanoate + O2 = (2Z,4E)-2-hydroxy-6-oxonona-2,4-diene-1,9-dioate
  (2) (2E)-3-(2,3-dihydroxyphenyl)prop-2-enoate + O2 = (2Z,4E,7E)-2-hydroxy-6-oxonona-2,4,7-triene-1,9-dioate

## Reactions in KEGG
  3-(2,3-Dihydroxyphenyl)propanoate + Oxygen <=> 2-Hydroxy-6-oxonona-2,4-diene-1,9-dioate (R04376)
  trans-2,3-Dihydroxycinnamate + Oxygen <=> 2-Hydroxy-6-ketononatrienedioate (R06788)

## Substrates
  3-(2,3-dihydroxyphenyl)propanoate; O2; (2E)-3-(2,3-dihydroxyphenyl)prop-2-enoate

## Products
  (2Z,4E)-2-hydroxy-6-oxonona-2,4-diene-1,9-dioate; (2Z,4E,7E)-2-hydroxy-6-oxonona-2,4,7-triene-1,9-dioate

## Pathways
  Phenylalanine metabolism (map00360)
  Metabolic pathways (map01100)
  Microbial metabolism in diverse environments (map01120)

Name of this enzyme: 3-carboxyethylcatechol 2,3-dioxygenase
EC 1.13.11.16
Class: Oxidoreductases > Acting on single donors with incorporation of molecular oxygen (oxygenases) > With incorporation of two atoms of oxygen
Systematic name: 3-(2,3-dihydroxyphenyl)propanoate:oxygen 1,2-oxidoreductase (ring-opening)
Also called: 2,3-dihydroxy-beta-phenylpropionic dioxygenase; 2,3-dihydroxy-beta-phenylpropionate oxygenase; 3-(2,3-dihydroxyphenyl)propanoate:oxygen 1,2-oxidoreductase; 3-(2,3-dihydroxyphenyl)propanoate:oxygen 1,2-oxidoreductase (decyclizing)

## Comment
  An iron protein. This enzyme catalyses a step in the pathway of phenylpropanoid compounds degradation.

## Orthologs
  2,3-dihydroxyphenylpropionate 1,2-dioxygenase (mhpB, K05713): E. coli mhpB

## History
  EC 1.13.11.16 created 1972, modified 2011, modified 2012

## References
  Dagley S et al. The metabolism of beta-phenylpropionic acid by an Achromobacter. Biochem J 97:643-50 (1965) PMID:5881653
  Lam W W Y and Bugg T D H. Chemistry of extradiol aromatic ring cleavage: isolation of a stable dienol ring fission intermediate and stereochemistry of its enzymatic hydrolytic clevage. J Chem Soc, Chem Commun 10:1163-1164 (1994)
  Diaz E et al. Characterization of the hca cluster encoding the dioxygenolytic pathway for initial catabolism of 3-phenylpropionic acid in Escherichia coli K-12. J Bacteriol 180:2915-23 (1998) PMID:9603882
